Pathway figure: Role of FXR in Liver Inflammation during Nonalcoholic Steatohepatitis
Paper: Role of FXR in Liver Inflammation during Nonalcoholic Steatohepatitis. Laura E. Armstrong, et al. Curr Pharmacol Rep. ;3(2):92-100. PMC5624538, F1
Candidate Homo sapiens genes, from OCR of the figure and alias matching: TNF, LCN2, CCL2, CXCL2

Caption: A) The disease-state schematic depicts the contributing factors of diet-induced NASH that result in decreased FXR and FXR-signaling resulting in the inflammatory phenotype that characterizes NASH. B) The disease treatment/prevention pathway represents the role of FXR agonism, via experimental FXR-agonists, in inhibiting key factors in the inflammatory pathways (Mcp-1, NF-κB, Lcn2, Il-6-mediated CRP, and LPS-mediated Saa3 and Sap) or the induction of Lcn13 to inhibit proinflammatory pathways that contribute to NASH. (ˇ) represents induction, (−) represents inhibition of subsequent factors, and (---) represents proposed regulation
